 (BioModels MODEL2408040003): *10-Formyl-THF metabolism
Organism: an unnamed organism
3 reactions and 2 genes.

reaction | equation | compartment | EC | gene rule | PMID
FTHFLr: formate-tetrahydrofolate ligase (FTL) | ATP + Formate + 5 6 7 8 Tetrahydrofolate => 10_Formyltetrahydrofolate + ADP + Phosphate | cytosol | 6.3.4.3 | LdBPK_302590 | -
MTHFC: methenyltetrahydrofolate cyclohydrolase or methylenetetrahydrofolate dehydrogenase (NADP) | H2O + 5 10 Methenyltetrahydrofolate <=> 10_Formyltetrahydrofolate + H | cytosol | 3.5.4.9 | LdBPK_260310 | -
MTHFD: methenyltetrahydrofolate cyclohydrolase or methylenetetrahydrofolate dehydrogenase (NADP) | 5 10 Methylenetetrahydrofolate + Nicotinamide adenine dinucleotide phosphate <=> 5 10 Methenyltetrahydrofolate + Nicotinamide adenine dinucleotide phosphate reduced | cytosol | 1.5.1.5, 1.5.1.15 | LdBPK_260310 | -

Genes: LdBPK_302590, LdBPK_260310